Pathway figure: Biosynthesis pathway of eumelanin and pheomelanin (L-DOPA melanins) using tyrosinase enzymes
Paper: Regulation of melanin production in fungi. Kamaldeep Chhoker, et al. Front Fungal Biol. 2025;6(NA). PMC12426039, F3

Caption: Biosynthesis pathway of eumelanin and pheomelanin (L-DOPA melanins) using tyrosinase enzymes. Pathways adapted from Suthar et al. (2023)
